PMID:28864419mouse LN
Organism: Mus musculus
Type: Gene Ontology causal activity model

Activities:
1. activity of Epyc [mutant phenotype: PMID 28864419]
   is causally upstream of or within sensory perception of sound [mutant phenotype: PMID 28864419] (Epyc KO mice revealed an elevated hearing threshold above 16 kHz frequency)

Gene products: Epyc